Reaction: NADH + (S)-(-)-citronellal = (1S,5R)-carveol + NAD(+)
Not balanced or not checked.
Compounds:
- NADH (MNXM10; chebi:57945), C21H27N7O14P2, charge -2, SMILES NC(=O)C1=CN([C@@H]2O[C@H](COP(=O)([O-])OP(=O)([O-])OC[C@H]3O[C@@H](N4C=NC5=C4N=CN=C5N)[C@H](O)[C@@H]3O)[C@@H](O)[C@H]2O)C=CC1
- (S)-(-)-citronellal (MNXM6560; chebi:368), C10H18O, charge 0, SMILES CC(C)=CCC[C@H](C)CC=O
- (1S,5R)-carveol (MNXM1371224; chebi:15389), C10H16O, charge 0, SMILES C=C(C)[C@@H]1CC=C(C)[C@@H](O)C1
- NAD(+) (MNXM8; chebi:57540), C21H26N7O14P2, charge -1, SMILES NC(=O)C1=CC=C[N+]([C@@H]2O[C@H](COP(=O)([O-])OP(=O)([O-])OC[C@H]3O[C@@H](N4C=NC5=C4N=CN=C5N)[C@H](O)[C@@H]3O)[C@@H](O)[C@H]2O)=C1

The same reaction in each source database:
- ModelSEED: NAD + 3 H+ + (-)-trans-Carveol = NADH + (S)-(-)-Citronellal

Names: alcohol dehydrogenase [NAD(P)+]; ALCOHOL-DEHYDROGENASE-NADP+-RXN.c.metaexp.CPD-10051_CPD-7986_NAD_NADH; alcohol dehydrogenase [NAD(P)]; alcohol:NAD(P)+ oxidoreductase; aldehyde reductase (NADPH/NADH); retinal reductase; alcohol dehydrogenase [NAD(P)(+)]
EC numbers: 1.1.1.71 (alcohol dehydrogenase [NAD(P)(+)])
Source identifiers: ModelSEED rxn35847
MetaNetX MNXR181183
